GPI biosynthesis in yeast
Targeting the GPI biosynthetic pathway. Usha Yadav, et al. Pathog Glob Health. 2018 May;112(3):115-122. PMC6056829, Figure 1

Overview of GPI biosynthesis in yeast.

Possible Homo sapiens genes, matched automatically to the figure's text: PIGZ, GPAA1, PIGU, PIGG, PIGW, PIGK, PIGS, GPI, AIRE, PIGT, GPT
